A compound

## Properties
- Formula: C19H26O3
- Exact mass: 302.1882
- Mol weight: 302.41

## Reactions
- 2 Reduced adrenal ferredoxin + Androstenedione + Oxygen + 2 H+ <=> this compound + 2 Oxidized adrenal ferredoxin + H2O (R02725, EC 1.14.15.4)
- this compound + NADP+ <=> Adrenosterone + NADPH + H+ (R04758, EC 1.1.1.146)
- 11beta,17beta-Dihydroxy-4-androsten-3-one + NAD+ <=> this compound + NADH + H+ (R08945, EC 1.1.1.62)
- 11beta,17beta-Dihydroxy-4-androsten-3-one + NADP+ <=> this compound + NADPH + H+ (R08980, EC 1.1.1.62)
- 21-Deoxycortisol + [Reduced NADPH---hemoprotein reductase] + Oxygen <=> this compound + Acetate + [Oxidized NADPH---hemoprotein reductase] + H2O (R13460, EC 1.14.14.32)

## Pathways
- Steroid hormone biosynthesis (map00140)
- Metabolic pathways (map01100)

## Classification
- Lipids > ST  Sterol lipids > ST02 Steroids > ST0202 C19 steroids (androgens) and derivatives

Name of this compound: 11beta-Hydroxyandrost-4-ene-3,17-dione
KEGG compound C05284
Also called: Androst-4-ene-3,17-dione-11beta-ol; 4-Androsten-11beta-ol-3,17-dione; 11beta-Hydroxyandrostenedione

## Cross-references
- CAS: 382-44-5
- PubChem: 7671
- ChEBI: 190716 27967
- LIPIDMAPS: LMST02020066
- NIKKAJI: J104.102I
